4-((1-butyl-3-phenylureido)methyl)-N-hydroxybenzamide
Homo sapiens, Comparative Toxicogenomics Database, MeSH C577944

4-((1-butyl-3-phenylureido)methyl)-N-hydroxybenzamide results in decreased expression of protein:
- CD274 (PMID 26775640)

4-((1-butyl-3-phenylureido)methyl)-N-hydroxybenzamide results in decreased expression of mRNA:
- CYP1B1 (PMID 39580082)

4-((1-butyl-3-phenylureido)methyl)-N-hydroxybenzamide results in decreased phosphorylation of protein:
- STAT3 (PMID 26775640)

Interactions in context:
- [Tetrachlorodibenzodioxin co-treated with 4-((1-butyl-3-phenylureido)methyl)-N-hydroxybenzamide] results in decreased expression of PTGS2 mRNA (PMID 39580082)

Effects on cell and tissue processes:
- 4-((1-butyl-3-phenylureido)methyl)-N-hydroxybenzamide results in decreased histone deacetylase activity, in Epidermis, Keratinocytes, Cell Line, Transformed (PMID 39580082)
